MNXR202840: reaction in the MetaNetX namespace

Reaction: UDP (MNXM1102128) + H(+) (MNXM1) + an isogloboside iGb3Cer (MNXM742428) = UDP-alpha-D-galactose (MNXM1104754) + a beta-D-galactosyl-(1->4)-beta-D-glucosyl-(1<->1)-ceramide (MNXM732110)
Mass and charge balanced.
Compounds:
- UDP (MNXM1102128; chebi:58223), C9H11N2O12P2, charge -3, SMILES O=C1C=CN([C@@H]2O[C@H](COP(=O)([O-])OP(=O)([O-])[O-])[C@@H](O)[C@H]2O)C(=O)N1
- H(+) (MNXM1; mnx:PROTON), H, charge 1, SMILES [H+]
- an isogloboside iGb3Cer (MNXM742428; chebi:140817), C22H37NO18*2, charge 0, SMILES [*]C(=O)N[C@@H](CO[C@@H]1O[C@H](CO)[C@@H](O[C@@H]2O[C@H](CO)[C@H](O)[C@H](O[C@H]3O[C@H](CO)[C@H](O)[C@H](O)[C@H]3O)[C@H]2O)[C@H](O)[C@H]1O)[C@@H]([*])O
- UDP-alpha-D-galactose (MNXM1104754; chebi:66914), C15H22N2O17P2, charge -2, SMILES O=C1C=CN([C@@H]2O[C@H](COP(=O)([O-])OP(=O)([O-])O[C@H]3O[C@H](CO)[C@H](O)[C@H](O)[C@H]3O)[C@@H](O)[C@H]2O)C(=O)N1
- a beta-D-galactosyl-(1->4)-beta-D-glucosyl-(1<->1)-ceramide (MNXM732110; chebi:79208), C16H27NO13*2, charge 0, SMILES [*]C(=O)N[C@@H](CO[C@@H]1O[C@H](CO)[C@@H](O[C@@H]2O[C@H](CO)[C@H](O)[C@H](O)[C@H]2O)[C@H](O)[C@H]1O)[C@@H]([*])O

The same reaction in each source database:
- Rhea 78463: a beta-D-galactosyl-(1->4)-beta-D-glucosyl-(1<->1)-ceramide + UDP-alpha-D-galactose = an isogloboside iGb3Cer + UDP + H(+)
